# HEAT repeat-containing taxis protein
KEGG ortholog K22221
